MNXR119619: reaction in the MetaNetX namespace

Reaction: 2-Methyl-3-n-amyl-pyrrole + 4-Methoxy-2,2'-bipyrrole-5-carboxaldehyde + ATP = prodigiosin + H(+) + ADP + phosphate
Mass and charge balanced.
Compounds:
- 2-Methyl-3-n-amyl-pyrrole (MNXM1100880; keggC:C21572), C10H17N, charge 0, SMILES CCCCCC1=C(C)NC=C1
- 4-Methoxy-2,2'-bipyrrole-5-carboxaldehyde (MNXM147387; chebi:181942), C10H10N2O2, charge 0, SMILES COC1=C(C=O)NC(C2=CC=CN2)=C1
- ATP (MNXM3; chebi:30616), C10H12N5O13P3, charge -4, SMILES NC1=NC=NC2=C1N=CN2[C@@H]1O[C@H](COP(=O)([O-])OP(=O)([O-])OP(=O)([O-])[O-])[C@@H](O)[C@H]1O
- prodigiosin (MNXM149167; chebi:82758), C20H25N3O, charge 0, SMILES CCCCCC1=C/C(=C/C2=C(OC)C=C(C3=CC=CN3)N2)N=C1C
- H(+) (MNXM1; mnx:PROTON), H, charge 1, SMILES [H+]
- ADP (MNXM40333; chebi:456216), C10H12N5O10P2, charge -3, SMILES NC1=NC=NC2=C1N=CN2[C@@H]1O[C@H](COP(=O)([O-])OP(=O)([O-])[O-])[C@@H](O)[C@H]1O
- phosphate (MNXM9; chebi:43474), HO4P, charge -2, SMILES [H]OP(=O)([O-])[O-]
EC numbers: 6.4.1

The same reaction in each source database:
- MetaCyc RXN-15787: ATP + 4-methoxy-2,2'-bipyrrole-5-carbaldehyde + 2-methyl-3-pentyl-1H-pyrrole => ADP + phosphate + prodigiosin + H+
- ModelSEED rxn47199: ATP + 4-methoxy-2,2'-bipyrrole-5-carbaldehyde + 2-methyl-3-pentyl-1H-pyrrole = ADP + Phosphate + H+ + prodigiosin
